MNXR160359: Delta-6 desaturase (18:2(9Z,12Z)/18:3(6Z,9Z,12Z))(PC sn-2)

Reaction: Phosphatidylcholine(18:2(9Z,12Z)/18:2(9Z,12Z)) + 2 NADH + 2 Ferricytochrome b5 + O2 = Phosphatidylcholine(18:2(9Z,12Z)/18:3(6Z,9Z,12Z)) + 2 Ferrocytochrome b5 + 2 NAD(+) + 2 H2O
Not balanced or not checked.
Compounds:
- Phosphatidylcholine(18:2(9Z,12Z)/18:2(9Z,12Z)) (MNXM1093777; biggM:pc182_9_12)
- NADH (MNXM10; chebi:57945), C21H27N7O14P2, charge -2, SMILES NC(=O)C1=CN([C@@H]2O[C@H](COP(=O)([O-])OP(=O)([O-])OC[C@H]3O[C@@H](N4C=NC5=C4N=CN=C5N)[C@H](O)[C@@H]3O)[C@@H](O)[C@H]2O)C=CC1
- Ferricytochrome b5 (MNXM726596; biggM:ficytb5)
- O2 (MNXM735438; chebi:15379), O2, charge 0, SMILES O=O
- Phosphatidylcholine(18:2(9Z,12Z)/18:3(6Z,9Z,12Z)) (MNXM1093784; biggM:pc182n6183n6)
- Ferrocytochrome b5 (MNXM726614; biggM:focytb5)
- NAD(+) (MNXM8; chebi:57540), C21H26N7O14P2, charge -1, SMILES NC(=O)C1=CC=C[N+]([C@@H]2O[C@H](COP(=O)([O-])OP(=O)([O-])OC[C@H]3O[C@@H](N4C=NC5=C4N=CN=C5N)[C@H](O)[C@@H]3O)[C@@H](O)[C@H]2O)=C1
- H2O (WATER; mnx:WATER), H2O, charge 0, SMILES [H]O[H]

The same reaction in each source database:
- BiGG PCD6DS_LNA_GLNA_sn2_c (Delta-6 desaturase (18:2(9Z,12Z)/18:3(6Z,9Z,12Z))(PC sn-2)): 2 H2O H2O + 2 Nicotinamide adenine dinucleotide + 2 Ferrocytochrome b5 + Phosphatidylcholine(18:2(9Z,12Z)/18:3(6Z,9Z,12Z)) = 2 Nicotinamide adenine dinucleotide - reduced + O2 O2 + 2 Ferricytochrome b5 + Phosphatidylcholine(18:2(9Z,12Z)/18:2(9Z,12Z))
